An enzyme

Reaction:
* alpha,alpha-trehalose 6-phosphate + phosphate = glucose 6-phosphate + beta-D-glucose 1-phosphate

Reactions in KEGG:
* Trehalose 6-phosphate + Orthophosphate <=> D-Glucose 6-phosphate + beta-D-Glucose 1-phosphate (R06044)
* alpha,alpha'-Trehalose 6-phosphate + Orthophosphate <=> D-Glucose 6-phosphate + beta-D-Glucose 1-phosphate (R05767)

Substrates:
* alpha,alpha'-trehalose 6-phosphate; phosphate

Products:
* glucose 6-phosphate; beta-D-glucose 1-phosphate

The enzyme described above: trehalose 6-phosphate phosphorylase
EC 2.4.1.216
Class: Transferases > Glycosyltransferases > Hexosyltransferases
Systematic name: alpha,alpha-trehalose 6-phosphate:phosphate beta-D-glucosyltransferase
Also called: trehalose 6-phosphate:phosphate beta-D-glucosyltransferase

Comment:
* The enzyme from Lactococcus lactis is specific for trehalose 6-phosphate. Differs from EC 2.4.1.64, alpha,alpha-trehalose phosphorylase, in that trehalose is not a substrate.

Orthologs:
* trehalose 6-phosphate phosphorylase (K03731)

History:
* EC 2.4.1.216 created 2001

References:
* Andersson U et al. Trehalose-6-phosphate phosphorylase is part of a novel metabolic pathway for trehalose utilization in Lactococcus lactis. J Biol Chem 276:42707-13 (2001) PMID:11553642
